ATP1A3 (Homo sapiens): relations recorded in HumanCyc
The pairs below are inferred automatically from reactions and complexes. Any citations are for those, not for the pair itself.

ATP1A3 catalyses a step that follows the step catalysed by HCN1 [PMID 2430951, 2477373, 2559024, 2838329, 8798450, 8918259 and 64 more]; HCN2 [PMID 2430951, 2477373, 2559024, 2838329, 8798450, 8918259 and 64 more]; HCN3 [PMID 2430951, 2477373, 2559024, 2838329, 8798450, 8918259 and 64 more]; HCN4 [PMID 2430951, 2477373, 2559024, 2838329, 8798450, 8918259 and 64 more]; KCNA7 [PMID 2430951, 2477373, 2559024, 2838329, 8798450, 8918259 and 64 more]; KCNAB2 [PMID 2430951, 2477373, 2559024, 2838329, 8798450, 8918259 and 64 more]; KCND1 [PMID 2430951, 2477373, 2559024, 2838329, 8798450, 8918259 and 64 more]; KCNH2 [PMID 2430951, 2477373, 2559024, 2838329, 8798450, 8918259 and 64 more]; KCNH4 [PMID 2430951, 2477373, 2559024, 2838329, 8798450, 8918259 and 64 more]; KCNK10 [PMID 2430951, 2477373, 2559024, 2838329, 8798450, 8918259 and 64 more]; KCNK16 [PMID 2430951, 2477373, 2559024, 2838329, 8798450, 8918259 and 64 more]; KCNK2 [PMID 2430951, 2477373, 2559024, 2838329, 8798450, 8918259 and 64 more]; KCNK6 [PMID 2430951, 2477373, 2559024, 2838329, 8798450, 8918259 and 64 more]; KCNN2 [PMID 2430951, 2477373, 2559024, 2838329, 8798450, 8918259 and 64 more]; KCNN4 [PMID 2430951, 2477373, 2559024, 2838329, 8798450, 8918259 and 64 more]; KCNQ1 [PMID 2430951, 2477373, 2559024, 2838329, 8798450, 8918259 and 64 more]; KCNQ2 [PMID 2430951, 2477373, 2559024, 2838329, 8798450, 8918259 and 64 more]; MFSD4B [PMID 1415574, 2430951, 2477373, 2559024, 2838329, 8798450 and 14 more]; NALCN [PMID 1309946, 1325650, 2430951, 2477373, 2559024, 2838329 and 51 more]; SCLT1; SCN10A [PMID 1309946, 1325650, 2430951, 2477373, 2559024, 2838329 and 51 more]; SCN11A [PMID 1309946, 1325650, 2430951, 2477373, 2559024, 2838329 and 51 more]; SCN1A [PMID 1309946, 1325650, 2430951, 2477373, 2559024, 2838329 and 51 more]; SCN1B [PMID 1309946, 1325650, 2430951, 2477373, 2559024, 2838329 and 51 more]; SCN2A [PMID 1309946, 1325650, 2430951, 2477373, 2559024, 2838329 and 51 more].
ATP1A3 catalyses a step that follows the step catalysed by SCN2B [PMID 1309946, 1325650, 2430951, 2477373, 2559024, 2838329 and 51 more]; SCN3A [PMID 1309946, 1325650, 2430951, 2477373, 2559024, 2838329 and 51 more]; SCN3B [PMID 1309946, 1325650, 2430951, 2477373, 2559024, 2838329 and 51 more]; SCN4A [PMID 1309946, 1325650, 2430951, 2477373, 2559024, 2838329 and 51 more]; SCN4B [PMID 1309946, 1325650, 2430951, 2477373, 2559024, 2838329 and 51 more]; SCN5A [PMID 1309946, 1325650, 2430951, 2477373, 2559024, 2838329 and 51 more]; SCN7A [PMID 1309946, 1325650, 2430951, 2477373, 2559024, 2838329 and 51 more]; SCN9A [PMID 1309946, 1325650, 2430951, 2477373, 2559024, 2838329 and 51 more]; SCNN1A [PMID 1309946, 1325650, 2430951, 2477373, 2559024, 2838329 and 51 more]; SCNN1B [PMID 1309946, 1325650, 2430951, 2477373, 2559024, 2838329 and 51 more]; SCNN1D [PMID 1309946, 1325650, 2430951, 2477373, 2559024, 2838329 and 51 more]; SCNN1G [PMID 1309946, 1325650, 2430951, 2477373, 2559024, 2838329 and 51 more]; SLC10A1 [PMID 2430951, 2477373, 2559024, 2838329, 8132774, 8798450 and 11 more]; SLC17A1 [PMID 2078500, 2430951, 2477373, 2559024, 2838329, 8288239 and 26 more]; SLC17A2 [PMID 8815811, 8833915, 9159180, 10456317, 12750889, 12759754 and 1 more]; SLC17A3 [PMID 8815811, 8833915, 9159180, 10456317, 12750889, 12759754 and 1 more]; SLC1A1 [PMID 2430951, 2477373, 2559024, 2838329, 7521911, 7791878 and 19 more]; SLC1A2 [PMID 2430951, 2477373, 2559024, 2838329, 7521911, 7791878 and 18 more]; SLC1A3 [PMID 2430951, 2477373, 2559024, 2838329, 7521911, 7791878 and 14 more]; SLC1A4 [PMID 8833915, 9159180, 10456317, 11824937, 14502423, 14530974]; SLC1A5 [PMID 8702519, 8833915, 9159180, 10456317, 14530974]; SLC1A6 [PMID 2430951, 2477373, 2559024, 2838329, 7521911, 7791878 and 18 more]; SLC20A1 [PMID 2078500, 2430951, 2477373, 2559024, 2838329, 8041748 and 28 more]; SLC20A2 [PMID 2078500, 2430951, 2477373, 2559024, 2838329, 8288239 and 21 more]; SLC23A1 [PMID 2430951, 2477373, 2559024, 2838329, 8798450, 8833915 and 18 more].
ATP1A3 catalyses a step that follows the step catalysed by SLC23A2 [PMID 2430951, 2477373, 2559024, 2838329, 8798450, 8918259 and 11 more]; SLC24A1 [PMID 2430951, 2477373, 2559024, 2838329, 8798450, 8918259 and 14 more]; SLC28A2 [PMID 2430951, 2477373, 2559024, 2838329, 8798450, 8833915 and 21 more]; SLC34A1 [PMID 2078500, 2430951, 2477373, 2559024, 2838329, 8288239 and 19 more]; SLC34A2 [PMID 2078500, 2430951, 2477373, 2559024, 2838329, 8288239 and 29 more]; SLC34A3 [PMID 2078500, 2430951, 2477373, 2559024, 2838329, 8288239 and 26 more]; SLC38A1 [PMID 1348489, 1376926, 2430951, 2477373, 2559024, 2838329 and 25 more]; SLC38A2 [PMID 1348489, 2430951, 2477373, 2559024, 2838329, 7534987 and 25 more]; SLC38A5 [PMID 2430951, 2477373, 2559024, 2838329, 8798450, 8833915 and 14 more]; SLC44A1; SLC4A10 [PMID 2430951, 2477373, 2559024, 2838329, 8798450, 8833915 and 13 more]; SLC4A11; SLC4A5 [PMID 11788353]; SLC4A8 [PMID 2430951, 2477373, 2559024, 2838329, 8798450, 8833915 and 14 more]; SLC5A1 [PMID 1372904, 1415574, 2430951, 2477373, 2490366, 2559024 and 35 more]; SLC5A10 [PMID 1372904, 1415574, 2430951, 2477373, 2559024, 2838329 and 20 more]; SLC5A11 [PMID 1372904, 2430951, 2477373, 2559024, 2838329, 7537337 and 19 more]; SLC5A2 [PMID 1372904, 1415574, 2430951, 2477373, 2559024, 2838329 and 24 more]; SLC5A3 [PMID 1372904, 1415574, 2430951, 2477373, 2490366, 2559024 and 30 more]; SLC5A4 [PMID 1415574, 2430951, 2477373, 2559024, 2838329, 8798450 and 14 more]; SLC5A5 [PMID 1372904, 2430951, 2477373, 2490366, 2559024, 2838329 and 25 more]; SLC5A7 [PMID 2430951, 2477373, 2559024, 2838329, 8798450, 8833915 and 13 more]; SLC5A9 [PMID 1372904, 1415574, 2430951, 2477373, 2559024, 2838329 and 24 more]; SLC6A1 [PMID 2387399, 2430951, 2477373, 2559024, 2838329, 7874447 and 15 more]; SLC6A11 [PMID 2387399, 2430951, 2477373, 2559024, 2838329, 7874447 and 17 more].
ATP1A3 catalyses a step that follows the step catalysed by SLC6A12 [PMID 2430951, 2477373, 2559024, 2838329, 7589472, 7945388 and 15 more]; SLC6A13 [PMID 2387399, 2430951, 2477373, 2559024, 2838329, 7874447 and 15 more]; SLC6A18 [PMID 19478081]; SLC6A2 [PMID 2008212, 2430951, 2477373, 2559024, 2838329, 8798450 and 13 more]; SLC6A3 [PMID 2430951, 2477373, 2559024, 2838329, 8798450, 8833915 and 12 more]; SLC6A4 [PMID 2430951, 2477373, 2559024, 2838329, 7681602, 8798450 and 14 more]; SLC6A5 [PMID 2430951, 2477373, 2559024, 2838329, 8183239, 8798450 and 14 more]; SLC6A6 [PMID 1324004, 2206910, 2430951, 2477373, 2559024, 2838329 and 18 more]; SLC6A7 [PMID 2430951, 2477373, 2559024, 2838329, 7651355, 7945388 and 14 more]; SLC6A8 [PMID 2430951, 2477373, 2559024, 2838329, 7945388, 7953292 and 14 more]; SLC6A9 [PMID 2430951, 2477373, 2559024, 2838329, 8183239, 8798450 and 10 more]; SLC8A3 [PMID 1374913, 2430951, 2477373, 2559024, 2838329, 8021246 and 12 more]; SLC9A1 [PMID 2430951, 2477373, 2536298, 2559024, 2581505, 2838329 and 20 more]; SLC9A2 [PMID 2430951, 2477373, 2536298, 2559024, 2581505, 2838329 and 20 more]; SLC9A3 [PMID 2430951, 2477373, 2536298, 2559024, 2581505, 2838329 and 20 more]; SLC9A4 [PMID 2430951, 2477373, 2536298, 2559024, 2581505, 2838329 and 20 more]; SLC9A5 [PMID 2430951, 2477373, 2536298, 2559024, 2838329, 7631746 and 12 more]; SLC9A6; SLC9A7 [PMID 8833915, 9159180, 10456317, 11279194, 15522866]; SLC9A8 [PMID 8833915, 9159180, 10456317, 11279194, 15522866]; SLC9A9; SLC9C1; SLC9C2 [PMID 2430951, 2477373, 2536298, 2559024, 2838329, 7631746 and 12 more].
ATP1A3 catalyses a step that precedes the step catalysed by HCN1 [PMID 2430951, 2477373, 2559024, 2838329, 8798450, 8918259 and 64 more]; HCN2 [PMID 2430951, 2477373, 2559024, 2838329, 8798450, 8918259 and 64 more]; HCN3 [PMID 2430951, 2477373, 2559024, 2838329, 8798450, 8918259 and 64 more]; HCN4 [PMID 2430951, 2477373, 2559024, 2838329, 8798450, 8918259 and 64 more]; KCNA7 [PMID 2430951, 2477373, 2559024, 2838329, 8798450, 8918259 and 64 more]; KCNAB2 [PMID 2430951, 2477373, 2559024, 2838329, 8798450, 8918259 and 64 more]; KCND1 [PMID 2430951, 2477373, 2559024, 2838329, 8798450, 8918259 and 64 more]; KCNH2 [PMID 2430951, 2477373, 2559024, 2838329, 8798450, 8918259 and 64 more]; KCNH4 [PMID 2430951, 2477373, 2559024, 2838329, 8798450, 8918259 and 64 more]; KCNK10 [PMID 2430951, 2477373, 2559024, 2838329, 8798450, 8918259 and 64 more]; KCNK16 [PMID 2430951, 2477373, 2559024, 2838329, 8798450, 8918259 and 64 more]; KCNK2 [PMID 2430951, 2477373, 2559024, 2838329, 8798450, 8918259 and 64 more]; KCNK6 [PMID 2430951, 2477373, 2559024, 2838329, 8798450, 8918259 and 64 more]; KCNN2 [PMID 2430951, 2477373, 2559024, 2838329, 8798450, 8918259 and 64 more]; KCNN4 [PMID 2430951, 2477373, 2559024, 2838329, 8798450, 8918259 and 64 more]; KCNQ1 [PMID 2430951, 2477373, 2559024, 2838329, 8798450, 8918259 and 64 more]; KCNQ2 [PMID 2430951, 2477373, 2559024, 2838329, 8798450, 8918259 and 64 more]; MFSD4B [PMID 1415574, 2430951, 2477373, 2559024, 2838329, 8798450 and 14 more]; NALCN [PMID 1309946, 1325650, 2430951, 2477373, 2559024, 2838329 and 51 more]; SCLT1; SCN10A [PMID 1309946, 1325650, 2430951, 2477373, 2559024, 2838329 and 51 more]; SCN11A [PMID 1309946, 1325650, 2430951, 2477373, 2559024, 2838329 and 51 more]; SCN1A [PMID 1309946, 1325650, 2430951, 2477373, 2559024, 2838329 and 51 more]; SCN1B [PMID 1309946, 1325650, 2430951, 2477373, 2559024, 2838329 and 51 more]; SCN2A [PMID 1309946, 1325650, 2430951, 2477373, 2559024, 2838329 and 51 more].
ATP1A3 catalyses a step that precedes the step catalysed by SCN2B [PMID 1309946, 1325650, 2430951, 2477373, 2559024, 2838329 and 51 more]; SCN3A [PMID 1309946, 1325650, 2430951, 2477373, 2559024, 2838329 and 51 more]; SCN3B [PMID 1309946, 1325650, 2430951, 2477373, 2559024, 2838329 and 51 more]; SCN4A [PMID 1309946, 1325650, 2430951, 2477373, 2559024, 2838329 and 51 more]; SCN4B [PMID 1309946, 1325650, 2430951, 2477373, 2559024, 2838329 and 51 more]; SCN5A [PMID 1309946, 1325650, 2430951, 2477373, 2559024, 2838329 and 51 more]; SCN7A [PMID 1309946, 1325650, 2430951, 2477373, 2559024, 2838329 and 51 more]; SCN9A [PMID 1309946, 1325650, 2430951, 2477373, 2559024, 2838329 and 51 more]; SCNN1A [PMID 1309946, 1325650, 2430951, 2477373, 2559024, 2838329 and 51 more]; SCNN1B [PMID 1309946, 1325650, 2430951, 2477373, 2559024, 2838329 and 51 more]; SCNN1D [PMID 1309946, 1325650, 2430951, 2477373, 2559024, 2838329 and 51 more]; SCNN1G [PMID 1309946, 1325650, 2430951, 2477373, 2559024, 2838329 and 51 more]; SLC10A1 [PMID 2430951, 2477373, 2559024, 2838329, 8132774, 8798450 and 11 more]; SLC17A1 [PMID 2078500, 2430951, 2477373, 2559024, 2838329, 8288239 and 26 more]; SLC17A2 [PMID 8815811, 8833915, 9159180, 10456317, 12750889, 12759754 and 1 more]; SLC17A3 [PMID 8815811, 8833915, 9159180, 10456317, 12750889, 12759754 and 1 more]; SLC1A1 [PMID 2430951, 2477373, 2559024, 2838329, 7521911, 7791878 and 22 more]; SLC1A2 [PMID 2430951, 2477373, 2559024, 2838329, 7521911, 7791878 and 18 more]; SLC1A3 [PMID 2430951, 2477373, 2559024, 2838329, 7521911, 7791878 and 15 more]; SLC1A4 [PMID 8833915, 9159180, 10456317, 11824937, 14502423, 14530974]; SLC1A5 [PMID 8702519, 8833915, 9159180, 10456317, 14530974]; SLC1A6 [PMID 2430951, 2477373, 2559024, 2838329, 7521911, 7791878 and 18 more]; SLC20A1 [PMID 2078500, 2430951, 2477373, 2559024, 2838329, 8041748 and 28 more]; SLC20A2 [PMID 2078500, 2430951, 2477373, 2559024, 2838329, 8288239 and 23 more]; SLC23A1 [PMID 2430951, 2477373, 2559024, 2838329, 8798450, 8833915 and 18 more].
ATP1A3 catalyses a step that precedes the step catalysed by SLC23A2 [PMID 2430951, 2477373, 2559024, 2838329, 8798450, 8918259 and 11 more]; SLC24A1 [PMID 2430951, 2477373, 2559024, 2838329, 8798450, 8918259 and 14 more]; SLC28A2 [PMID 2430951, 2477373, 2559024, 2838329, 8798450, 8833915 and 21 more]; SLC34A1 [PMID 2078500, 2430951, 2477373, 2559024, 2838329, 8288239 and 19 more]; SLC34A2 [PMID 2078500, 2430951, 2477373, 2559024, 2838329, 8288239 and 32 more]; SLC34A3 [PMID 2078500, 2430951, 2477373, 2559024, 2838329, 8288239 and 28 more]; SLC38A1 [PMID 1348489, 1376926, 2430951, 2477373, 2559024, 2838329 and 25 more]; SLC38A2 [PMID 1348489, 2430951, 2477373, 2559024, 2838329, 7534987 and 25 more]; SLC38A5 [PMID 2430951, 2477373, 2559024, 2838329, 8798450, 8833915 and 14 more]; SLC44A1; SLC4A10 [PMID 2430951, 2477373, 2559024, 2838329, 8798450, 8833915 and 13 more]; SLC4A11; SLC4A5 [PMID 11788353]; SLC4A8 [PMID 2430951, 2477373, 2559024, 2838329, 8798450, 8833915 and 14 more]; SLC5A1 [PMID 1372904, 1415574, 2430951, 2477373, 2490366, 2559024 and 37 more]; SLC5A10 [PMID 1372904, 1415574, 2430951, 2477373, 2559024, 2838329 and 20 more]; SLC5A11 [PMID 1372904, 2430951, 2477373, 2559024, 2838329, 7537337 and 19 more]; SLC5A2 [PMID 1372904, 1415574, 2430951, 2477373, 2559024, 2838329 and 25 more]; SLC5A3 [PMID 1372904, 1415574, 2430951, 2477373, 2490366, 2559024 and 30 more]; SLC5A4 [PMID 1415574, 2430951, 2477373, 2559024, 2838329, 8798450 and 14 more]; SLC5A5 [PMID 1372904, 2430951, 2477373, 2490366, 2559024, 2838329 and 28 more]; SLC5A7 [PMID 2430951, 2477373, 2559024, 2838329, 8798450, 8833915 and 14 more]; SLC5A9 [PMID 1372904, 1415574, 2430951, 2477373, 2559024, 2838329 and 24 more]; SLC6A1 [PMID 2387399, 2430951, 2477373, 2559024, 2838329, 7874447 and 15 more]; SLC6A11 [PMID 2387399, 2430951, 2477373, 2559024, 2838329, 7874447 and 17 more].
ATP1A3 catalyses a step that precedes the step catalysed by SLC6A12 [PMID 2430951, 2477373, 2559024, 2838329, 7589472, 7945388 and 15 more]; SLC6A13 [PMID 2387399, 2430951, 2477373, 2559024, 2838329, 7874447 and 15 more]; SLC6A18 [PMID 19478081]; SLC6A2 [PMID 2008212, 2430951, 2477373, 2559024, 2838329, 8798450 and 14 more]; SLC6A3 [PMID 2430951, 2477373, 2559024, 2838329, 8798450, 8833915 and 14 more]; SLC6A4 [PMID 2430951, 2477373, 2559024, 2838329, 7681602, 8798450 and 14 more]; SLC6A5 [PMID 2430951, 2477373, 2559024, 2838329, 8183239, 8798450 and 15 more]; SLC6A6 [PMID 1324004, 2206910, 2430951, 2477373, 2559024, 2838329 and 18 more]; SLC6A7 [PMID 2430951, 2477373, 2559024, 2838329, 7651355, 7945388 and 14 more]; SLC6A8 [PMID 2430951, 2477373, 2559024, 2838329, 7945388, 7953292 and 14 more]; SLC6A9 [PMID 2430951, 2477373, 2559024, 2838329, 8183239, 8798450 and 10 more]; SLC8A3 [PMID 1374913, 2430951, 2477373, 2559024, 2838329, 8021246 and 12 more]; SLC9A1 [PMID 2430951, 2477373, 2536298, 2559024, 2581505, 2838329 and 20 more]; SLC9A2 [PMID 2430951, 2477373, 2536298, 2559024, 2581505, 2838329 and 20 more]; SLC9A3 [PMID 2430951, 2477373, 2536298, 2559024, 2581505, 2838329 and 20 more]; SLC9A4 [PMID 2430951, 2477373, 2536298, 2559024, 2581505, 2838329 and 20 more]; SLC9A5 [PMID 2430951, 2477373, 2536298, 2559024, 2838329, 7631746 and 12 more]; SLC9A6; SLC9A7 [PMID 8833915, 9159180, 10456317, 11279194, 15522866]; SLC9A8 [PMID 8833915, 9159180, 10456317, 11279194, 15522866]; SLC9A9; SLC9C1 [PMID 2430951, 2477373, 2559024, 2838329, 8798450, 8918259 and 8 more]; SLC9C2 [PMID 2430951, 2477373, 2536298, 2559024, 2838329, 7631746 and 12 more].
ATP1A3 controls transport of the chemical potassium(1+) [PMID 2430951, 2477373, 2559024, 2838329, 8798450, 8833915 and 10 more]; sodium(1+) [PMID 2430951, 2477373, 2559024, 2838329, 8798450, 8918259 and 7 more].